EC 4.2.2.6: oligogalacturonide lyase (BRENDA)
Reaction: 4-(4-deoxy-alpha-D-galact-4-enuronosyl)-D-galacturonate = 2 5-dehydro-4-deoxy-D-glucuronate
Class: Lyases > Carbon-oxygen lyases > Acting on polysaccharides
Synonyms: lyase, oligogalacturonide, Ogl, OGTE, oligogalacturonan lyase, oligogalacturonate lyase, oligogalacturonide trans-eliminase, oligogalacturonide transeliminase, unsaturated oligogalacturonate transeliminase, YeOGL
KEGG pathways: Pentose and glucuronate interconversions
MetaCyc pathways: pectin degradation I

Protein in Dickeya chrysanthemi: studied in [Reverchon 1987, Kester 1999, Yang 2007]; 3937 [Shevchik 1999]
Reaction and mechanism in Dickeya chrysanthemi: 4-(4-deoxy-alpha-D-galact-4-enuronosyl)-D-galacturonate = 2 5-dehydro-4-deoxy-D-glucuronate (also catalyses eliminative removal of unsaturated terminal residues from oligosaccharides of D-galacturonate) [Kester 1999]
Substrates and products in Dickeya chrysanthemi: digalacturonic acid -> ? [Shevchik 1999]; tetragalacturonic acid -> ? [Shevchik 1999]; trigalacturonic acid -> ? [Shevchik 1999]; 1-methyl-di-D-galacturonate -> ? (alpha-(1-4)-linked) [Kester 1999]; 1-methyl-tri-D-galacturonate -> ? (alpha-(1-4)-linked) [Kester 1999]; 3-methyl-tri-D-galacturonate -> ? (best substrate, alpha-(1-4)-linked) [Kester 1999]; DELTA4,5-unsaturated di-D-galacturonate -> ? (alpha-(1-4)-linked) [Kester 1999]; DELTA4,5-unsaturated tri-D-galacturonate -> ? (alpha-(1-4)-linked) [Kester 1999]; di-D-galacturonate -> ? [Kester 1999]; no activity with 2-methyl-di-G-galacturonate and 2-methyl-tri-G-galacturonate [Kester 1999]; tri-D-galacturonate -> ? [Kester 1999]
Metals and ions in Dickeya chrysanthemi: Co2+ (strong activation) [Shevchik 1999]; Fe2+ (strong activation) [Shevchik 1999]; Mn2+ (best cofactor, optimal concentration: 0.1 mM) [Shevchik 1999]; Ni2+ (strong activation) [Shevchik 1999]
Inhibitors (-) in Dickeya chrysanthemi: EDTA [Shevchik 1999]
KM in Dickeya chrysanthemi: 0.12 mM for trigalacturonic acid [Shevchik 1999]; 0.15 mM for digalacturonic acid [Shevchik 1999]
Specific activity in Dickeya chrysanthemi: substrate specificity [Kester 1999]
Localisation in Dickeya chrysanthemi: cytoplasm [Shevchik 1999]
Subunits in Dickeya chrysanthemi: x * 44124, calculation from nucleotide sequence [Shevchik 1999]
Molecular weight in Dickeya chrysanthemi: 44124 Da (x * 44124, calculation from nucleotide sequence) [Shevchik 1999]
pH optimum in Dickeya chrysanthemi: 7.3-7.7 [Shevchik 1999]; 8 (assay at) [Kester 1999]
Temperature optimum in Dickeya chrysanthemi: 37 °C (assay at) [Kester 1999]
Names used in Dickeya chrysanthemi: Ogl [Kester 1999]; oligogalacturonan lyase [Kester 1999]
Organism in Dickeya chrysanthemi: phytopathogenic strain 3937. Expression level of oligogalacturonate lyase gene ogl is reduced in null knockout iaaM mutant strain Ech138 [Yang 2007]

Protein in Erwinia aroidea: studied in [Hatanaka 1970, Moran 1968]
Natural substrates and products in Erwinia aroidea: two pathways are involved in metabolism of pectic substances: one route through galacturonic acid, involving galacturonic acid isomerase and the other through unsaturated digalacturonic acid, involving EC 4.2.2.5, with the formation of 4-deoxy-5-hexosulose uronic acid. Both pathways yield 2-keto-3-deoxy-D-gluconic acid as common product [Moran 1968]
Substrates and products in Erwinia aroidea: acid-soluble pectic acid -> 4-deoxy-5-keto-D-fructuronic acid + ? (product: the first product is 4,5-unsaturated galacturonic acid and this compound is converted into 4-deoxy-5-keto-D-fructuronic acid by an unknown mechanism) [Hatanaka 1970]; digalacturonic acid -> 4-deoxy-5-keto-D-fructuronic acid + ? (product: the first product is 4,5-unsaturated galacturonic acid and this compound is converted into 4-deoxy-5-keto-D-fructuronic acid by an unknown mechanism) [Hatanaka 1970]; tetragalacturonic acid -> 4-deoxy-5-keto-D-fructuronic acid + ? (product: the first product is 4,5-unsaturated galacturonic acid and this compound is converted into 4-deoxy-5-keto-D-fructuronic acid by an unknown mechanism) [Hatanaka 1970]; trigalacturonic acid -> 4-deoxy-5-keto-D-fructuronic acid + ? (product: the first product is 4,5-unsaturated galacturonic acid and this compound is converted into 4-deoxy-5-keto-D-fructuronic acid by an unknown mechanism) [Hatanaka 1970]; unsaturated digalacturonic acid -> 4-deoxy-5-keto-D-fructuronic acid + ? (unsaturated oligogalacturonates are degraded more rapidly than oligogalacturonates having no unsaturated galacturonic acid residues; product: the first product is 4,5-unsaturated galacturonic acid and this compound is converted into 4-deoxy-5-keto-D-fructuronic acid by an unknown mechanism) [Hatanaka 1970]; unsaturated trigalacturonic acid -> 4-deoxy-5-keto-D-fructuronic acid + ? [Hatanaka 1970]; unsaturated trigalacturonic acid -> 4-deoxy-5-keto-D-fructuronic acid + ? (unsaturated oligogalacturonates are degraded more rapidly than oligogalacturonates having no unsaturated galacturonic acid residues; product: the first product is 4,5-unsaturated galacturonic acid and this compound is converted into 4-deoxy-5-keto-D-fructuronic acid by an unknown mechanism) [Hatanaka 1970]; 4-O-(4-deoxy-alpha-L-threo-hex-4-enopyranuronosyl)-beta-D-galactopyranuronic acid -> 4-deoxy-alpha-L-threo-hex-4-enopyranuronic acid + D-galacturonic acid (i.e. O-(4-deoxy-beta-L-5-threo-hexopyranos-4-enyluronic acid)-(1,4)-D-galacturonic acid) [Moran 1968]; digalacturonic acid -> 4-deoxy-5-keto-D-fructuronic acid + ? [Moran 1968]; unsaturated digalacturonic acid -> 4-deoxy-5-keto-D-fructuronic acid + ? [Moran 1968]
Inhibitors (-) in Erwinia aroidea: EDTA (no inhibition by EDTA) [Hatanaka 1970]
KM in Erwinia aroidea: 1.6 mM for unsaturated digalacturonic acid [Moran 1968]; 5.3 mM for digalacturonic acid [Moran 1968]
Specific activity in Erwinia aroidea: 0.0053 µmol/min/mg [Hatanaka 1970]
pH optimum in Erwinia aroidea: 7 [Hatanaka 1970]; 7.2 [Moran 1968]
pH range in Erwinia aroidea: 6.5-8 (pH 6.5: about 45% of maximal activity, pH 8.0: about 55% of maximal activity) [Moran 1968]

Protein in Yersinia enterocolitica: ogl (A1JMA5) (subsp. enterocolitica, gene ogl, locus YE1876) [Abbott 2010]
Reaction and mechanism in Yersinia enterocolitica: 4-(4-deoxy-alpha-D-galact-4-enuronosyl)-D-galacturonate = 2 5-dehydro-4-deoxy-D-glucuronate (active site structure modeling and beta-elimination reaction mechanism, overview) [Abbott 2010]
Natural substrates and products in Yersinia enterocolitica: 4-(4-deoxy-alpha-D-gluc-4-enuronosyl)-D-galacturonate -> 2 5-dehydro-4-deoxy-D-glucuronate [Abbott 2010]
Metals and ions in Yersinia enterocolitica: Mn2+ (activates, octahedral metal binding site, coordination structure involving N-His287, O-Gln350, N-His353, and His-355, overview) [Abbott 2010]
Inhibitors (-) in Yersinia enterocolitica: pectate (substrate inhibition at high concentrations) [Abbott 2010]
KM in Yersinia enterocolitica: Michaelis-Menten kinetics [Abbott 2010]
Function in Yersinia enterocolitica: metabolism (OGL is involved in the pectin degradation pathway performing extracellular pectin depolymerization, overview. In the initial stages, intracellular di- and trigalacturonides are processed into saturated monogalacturonate, GalA, and a 4,5-unsaturated GalA-like monosaccharide, 5-keto-4-deoxyuronate, by the combined activities of an exo-acting family 2 pectate lyase,YePL2B, and oligogalacturonate lyase, YeOGL/YePL22, a lyase family preferentially active on digalacturonides) [Abbott 2010]
Subunits in Yersinia enterocolitica: YeOGL adopts a seven-bladed beta-propeller fold that has structural similarity to the WD40 family of proteins [Abbott 2010]
pH optimum in Yersinia enterocolitica: 7 (assay at) [Abbott 2010]
Temperature optimum in Yersinia enterocolitica: 25 °C (assay at) [Abbott 2010]
Crystal structure in Yersinia enterocolitica: purified recombinant detagged YeOGL, hanging drop vapor diffusion method, 12.5 mg/ml protein in 20 mM Tris-HCl, precipitation from 0.2 M CaCl2, 0.1 M NaOAc, pH 4.8, 20% PEG 3350, and cryoprotection by 15% ethylene glycol, 18°C, X-ray diffraction structure determination and analysis at 1.65 A resolution [Abbott 2010]
Cloning in Yersinia enterocolitica: gene ogl, phylogenetic tree of the OGL family, expression of YeOGL containing a thrombin-cleavable N-terminal His6 tag in Escherichia coli BL21-pLysS (DE3) cells [Abbott 2010]
Purification in Yersinia enterocolitica: recombinant N-terminally His-tagged YeOGL from Escherichia coli by nickel affinity chromatography, ultrafiltration, His-tag cleavage through thrombin, and gel filtration [Abbott 2010]
Names used in Yersinia enterocolitica: oligogalacturonate lyase [Abbott 2010]; YeOGL [Abbott 2010]

Protein in Pseudomonas sp.: studied in [Hatanaka 1971]
Substrates and products in Pseudomonas sp.: acid-soluble pectic acid -> 4-deoxy-5-keto-D-glucuronic acid (very slow degradation) [Hatanaka 1971]; digalacturonic acid -> 4-deoxy-5-keto-D-glucuronic acid + galacturonic acid [Hatanaka 1971]; tetragalacturonic acid -> 4-deoxy-5-keto-D-glucuronic acid + ? [Hatanaka 1971]; trigalacturonic acid -> 4-deoxy-5-keto-D-glucuronic acid + digalacturonic acid + galacturonic acid [Hatanaka 1971]; unsaturated digalacturonic acid -> 4-deoxy-5-keto-D-glucuronic acid + ? [Hatanaka 1971]; unsaturated trigalacturonic acid -> 4-deoxy-5-keto-D-glucuronic acid + unsaturated digalacturonic acid [Hatanaka 1971]
Activators (+) in Pseudomonas sp.: Ca2+ [Hatanaka 1971]

Protein in Dickeya chrysanthemi 3937: studied in [Reverchon 1987]; 3937 [Shevchik 1999]
Substrates and products in Dickeya chrysanthemi 3937: digalacturonic acid -> ? [Shevchik 1999]; tetragalacturonic acid -> ? [Shevchik 1999]; trigalacturonic acid -> ? [Shevchik 1999]

Protein in Yersinia enterocolitica 8081: ogl (A1JMA5) (subsp. enterocolitica, gene ogl, locus YE1876) [Abbott 2010]
Natural substrates and products in Yersinia enterocolitica 8081: 4-(4-deoxy-alpha-D-gluc-4-enuronosyl)-D-galacturonate -> 2 5-dehydro-4-deoxy-D-glucuronate [Abbott 2010]

Organism in unnamed organism: 3937 [Reverchon 1987]

References:
[Hatanaka 1970] Hatanaka, C.; Ozawa, J. An oligogalacturonate transeliminase from Erwinia aroideae (1970), Agric. Biol. Chem., 34, 1618-1624.
[Moran 1968] Moran, F.; Nasuno, S.; Starr, M.P. Oligogalacturonide trans-eliminase of Erwinia carotovora (1968), Arch. Biochem. Biophys., 125, 734-741.
[Hatanaka 1971] Hatanaka, C.; Ozawa, J. Pectolytic enzymes of exo-types. Part I. Oligogalacturonide transeliminase of a Pseudomonas (1971), Agric. Biol. Chem., 35, 1617-1624.
[Reverchon 1987] Reverchon, S.; Robert-Baudouy, J. Molecular cloning of an Erwinia chrysanthemi oligogalacturonate lyase gene involved in pectin degradation (1987), Gene, 55, 125-133.
[Shevchik 1999] Shevchik, V.E.; Condemine, G.; Robert-Baudouy, J.; Hugouvieux-Cotte-Pattat, N. The exopolygalacturonate lyase PelW and the oligogalacturonate lyase Ogl, two cytoplasmic enzymes of pectin catabolism in Erwinia chrysanthemi 3937 (1999), J. Bacteriol., 181, 3912-3919.
[Kester 1999] Kester, H.C.M.; Magaud, D.; Roy, C.; Anker, D.; Doutheau, A.; Shevchik, V.; Hugouvieux-Cotte-Pattat, N.; Benen, J.A.E.; Visser, J. Performance of selected microbial pectinases on synthetic monomethyl-esterified di- and trigalacturonates (1999), J. Biol. Chem., 274, 37053-37059.
[Yang 2007] Yang, S.; Zhang, Q.; Guo, J.; Charkowski, A.O.; Glick, B.R.; Ibekwe, A.M.; Cooksey, D.A.; Yang, C.H. Global effect of indole-3-acetic acid biosynthesis on multiple virulence factors of Erwinia chrysanthemi 3937 (2007), Appl. Environ. Microbiol., 73, 1079-1088.
[Abbott 2010] Abbott, D.W.; Gilbert, H.J.; Boraston, A.B. The active site of oligogalacturonate lyase provides unique insights into cytoplasmic oligogalacturonate beta-elimination (2010), J. Biol. Chem., 285, 39029-39038.